D-alanine degradation in Burkholderia vietnamiensis (strain G4 / LMG 22486) (Burkholderia cepacia (strain R1808))

Class: Amino-acid degradation

Sub-pathway: NH(3) and pyruvate from D-alanine
Step 1 of 1: D-amino acid dehydrogenase, gene dadA (Bcep1808_0985), UniProt A4JCJ3, EC 1.4.99.-
  a D-alpha-amino acid + A + H2O = a 2-oxocarboxylate + AH2 + NH4(+) [RHEA:18125]
  Cofactors: FAD
  Function: Oxidative deamination of D-amino acids.
